Ortholog: serine/arginine-rich splicing factor 11
KEGG ortholog K12899
Symbol: SRSF11, SFRS11

[Functional classification]
  KEGG Orthology (KO) > Brite Hierarchies > Protein families: genetic information processing > Spliceosome
  Spliceosome > Other splicing related proteins > Spliceosome associated proteins (SAPs) > SR proteins

[Genes in model organisms]
  Homo sapiens (human): SRSF11
  Mus musculus (house mouse): Srsf11
  Rattus norvegicus (rat): Srsf11
  Danio rerio (zebrafish): srsf11

[References]
  Wu JY et al. SRp54 (SFRS11), a regulator for tau exon 10 alternative splicing identified by an expression cloning strategy. Mol Cell Biol 26:6739-47 (2006) PMID:16943417
